bacilysin biosynthesis (BRENDA pathway; reactions matched in BKMS-react)

- L-alanine-L-anticapsin ligase (EC 6.3.2.49) [Bacillus subtilis subsp. subtilis str. 168 bacD]: ATP + L-alanine + L-anticapsin = ADP + phosphate + bacilysin
   note: natural substrates
   ids: MetaCyc RXN-16296; BRENDA BR48759
- L-alanine-L-anticapsin ligase (EC 6.3.2.49) [Bacillus subtilis subsp. subtilis str. 168 bacD]: ATP + L-alanine + (1R,2S,6R)-anticapsin = ADP + phosphate + bacilysin
   note: natural substrates
   ids: BRENDA BS429195
- prephenate decarboxylase (EC 4.1.1.100) [Bacillus subtilis subsp. subtilis str. 168 bacA]: prephenate = 3-[(4R)-4-hydroxycyclohexa-1,5-dien-1-yl]-2-oxopropanoate + CO2
   note: natural substrates
   ids: MetaCyc RXN-16263; BRENDA BR51243
- dihydroanticapsin dehydrogenase (EC 1.1.1.385) [Bacillus subtilis subsp. subtilis str. 168 bacC]: (1R,2S,5R,6S)-dihydroanticapsin + NAD+ = (1R,2S,6R)-anticapsin + NADH + H+
   note: natural substrates
   ids: BRENDA BS429083
- 3-[(4R)-4-hydroxycyclohexa-1,5-dien-1-yl]-2-oxopropanoate isomerase (EC 5.3.3.19) [Bacillus subtilis subsp. subtilis str. 168 bacB]: 3-[(4R)-4-hydroxycyclohexa-1,5-dien-1-yl]-2-oxopropanoate = 3-[(1E,4R)-4-hydroxycyclohex-2-en-1-ylidene]-2-oxopropanoate
   note: natural substrates
   ids: MetaCyc RXN-16264; BRENDA BR51252
Gene names in square brackets are Swiss-Prot proteins with that EC number.